Pathway: glycogen biosynthesis
Organism: Bergeriella denitrificans (Neisseria denitrificans)

Class: Glycan biosynthesis

Member: 1,4-alpha-glucan branching enzyme GlgB, gene glgB, UniProt Q9RQI5, EC 2.4.1.18
  Transfers a segment of a (1->4)-alpha-D-glucan chain to a primary hydroxy group in a similar glucan chain.
  Evidence for the pathway: by sequence model
